Pathway figure: TetR family transcriptional regulator, SP_2854 can affect the butenyl-spinosyn biosynthesis by regulating glucose metabolism in Saccharopolyspora pogona
Paper: A TetR family transcriptional regulator, SP_2854 can affect the butenyl-spinosyn biosynthesis by regulating glucose metabolism in Saccharopolyspora pogona. Jie Rang, et al. Microb Cell Fact. 2022;21:83. PMC9107242, F6

Caption: Comparison of the abundance of intracellular metabolites in the S. pogona-ΔSP_2854 mutant (green) and wild-type S. pogona (pink) related to the glycolysis pathway and TCA cycle (mean values from four biological replicates)
